Reaction: 2-O-(alpha-D-glucopyranosyl)-D-glycerate:phosphate alpha-D-glucosyltransferase (configuration-retaining)
KEGG reaction R11959

## Equation
2-O-(alpha-D-Glucopyranosyl)-D-glycerate + Orthophosphate <=> D-Glucose 1-phosphate + D-Glycerate

## Compounds
* Orthophosphate (C00009, H3PO4)
* D-Glucose 1-phosphate (C00103, C6H13O9P)
* D-Glycerate (C00258, C3H6O4)
* 2-O-(alpha-D-Glucopyranosyl)-D-glycerate (C19792, C9H16O9)

## Substrate-product pairs
* D-Glycerate / 2-O-(alpha-D-Glucopyranosyl)-D-glycerate (RC00397)

## Enzymes
* glucosylglycerate phosphorylase (EC 2.4.1.352)

## Orthologs
* glucosylglycerate phosphorylase (K22597): E. coli ycjM
